Pathway: 3-deoxy-D-manno-octulosonate biosynthesis
Organism: Vibrio parahaemolyticus serotype O3:K6 (strain RIMD 2210633)

Class: Carbohydrate biosynthesis

Sub-pathway: 3-deoxy-D-manno-octulosonate from D-ribulose 5-phosphate
Step 2 of 3: 2-dehydro-3-deoxyphosphooctonate aldolase, gene kdsA (VP0747), UniProt Q87RN0, EC 2.5.1.55
  D-arabinose 5-phosphate + phosphoenolpyruvate + H2O = 3-deoxy-alpha-D-manno-2-octulosonate-8-phosphate + phosphate [RHEA:14053]
  Location: Cytoplasm
  Evidence for the pathway: by sequence model
